MNXR135684: (S)-Propane-1,2-diol transport via diffusion (extracellular to periplasm)

Reaction: propane-1,2-diol (MNXM1364595) [side 1] = propane-1,2-diol (MNXM1364595) [side 2]
Mass and charge balanced. Transport between compartments.
Compounds:
- propane-1,2-diol (MNXM1364595; chebi:16997), C3H8O2, charge 0, SMILES CC(O)CO

The same reaction in each source database:
- ModelSEED rxn07921 ((S)-Propane-1,2-diol transport via diffusion (extracellular to periplasm); (S)-Propane-1,2-diol facilitated transport; (S)-Propane-1,2-diol transport via diffusion; 12PPDStex; S-Propane-1,2-diol facilitated transport): 1,2-Propanediol [inside] = 1,2-Propanediol [outside]
- ModelSEED rxn07922 ((S)-Propane-1,2-diol facilitated transport (periplasm); (S)-Propane-1,2-diol facilitated transport; (S)-Propane-1,2-diol transport via diffusion; 12PPDStpp; S-Propane-1,2-diol facilitated transport): 1,2-Propanediol [outside] = 1,2-Propanediol [inside]
- ModelSEED rxn10140 (S-Propane-1,2-diol facilitated transport; (S)-Propane-1,2-diol facilitated transport; (S)-Propane-1,2-diol transport via diffusion; 12PPDt): 1,2-Propanediol [outside] = 1,2-Propanediol [inside]
